A KEGG ortholog group

## Functional classification
* KEGG Orthology (KO) > Brite Hierarchies > Protein families: genetic information processing > Mitochondrial biogenesis
* Mitochondrial biogenesis > Mitochondrial DNA transcription, translation, and replication factors > Mitochondrial transcription and translation factors > Other mitochondrial DNA transcription and translation factors

This ortholog is mitochondrial RNA-splicing protein MRS1.
KEGG ortholog K17657
Symbol: MRS1

## Genes in model organisms
* Saccharomyces cerevisiae (budding yeast): MRS1

## References
* Duncan CD and Weeks KM. The Mrs1 splicing factor binds the bI3 group I intron at each of two tetraloop-receptor motifs. PLoS One 5:e8983 (2010) doi:10.1371/journal.pone.0008983
* Bassi GS et al. Recruitment of intron-encoded and co-opted proteins in splicing of the bI3 group I intron RNA. Proc Natl Acad Sci U S A 99:128-33 (2002) doi:10.1073/pnas.012579299
